FANCI: pathway-derived functional interactions
Reactome functional interaction network. Organism: Homo sapiens.

FANCI acts on [catalysis, same complex, shared input] RPS27A, UBA52, UBB, UBC.
FANCI is acted on by [activation, same complex, shared input] ATR, ATRIP, FAAP100, FANCA, FANCB, FANCC, FANCE, FANCF, FANCG, FANCL, RPA1, RPA2, UBE2T.
FANCI is acted on by [activation] BRCA1, HES1, HUS1, RAD1, RAD17, RAD9A, RFC2, RFC3, RFC4, RFC5, TOPBP1.
FANCI is functionally linked, without direction, to [activation, catalysis, inhibition] USP1, WDR48.
FANCI is functionally linked, without direction, to [same complex, shared input] BRCA2, CENPS, CENPX, DCLRE1A, EME1, ERCC1, ERCC4, FAAP20, FAAP24, FAN1, FANCD2, FANCM, H2AX, MUS81, PALB2, POLN, RPA3, SLX1A, SLX4.